Ligand: 7-a,25-Dihydroxycholesterol
Organism: Mus musculus

Receptors in cell-cell communication lists:
- Trpm2 (Transient receptor potential cation channel subfamily M member 2): listed by MEBOCOST; metabolite receptor